Caption: An example of PSCP files in which multiple microarray datasets were analyzed simultaneously. The PSCP file for "Cholesterol Synthesis" pathway analyzed for the data from 11 different microarray datasets or CRI files representing a time course experiment (see for description of material and data preparation). Pooled hepatic mRNA were isolated from female wild type mice sacrificed at different time points during fetal and post-natal development indicated. The time point at 9 day before birth was used as the reference level of mRNA. "Day-5" and "Day-3" indicates 5 days or 3 day prior to birth, respectively.
Paper: WholePathwayScope: a comprehensive pathway-based analysis tool for high-throughput data. Ming Yi, et al. BMC Bioinformatics. 2006;7:30-30. PMC1388242, F5
Pathway figure: An example of PSCP files in which multiple microarray datasets were analyzed simultaneously
